MNXR205181: reaction in the MetaNetX namespace

Reaction: UDP-N-acetyl-alpha-D-galactosamine + molybdopterin = UDP + (S)-ureidoglycolate
Not balanced or not checked.

The same reaction in each source database:
- VMH HMR_0814: UDP-N-acetyl-D-galactosamine(2-) + Monosialylgalactosylgloboside => UDP + V3(Neuac)2-Gb5Cer ((Gal)3 (GalNAc)1 (Glc)1 (Neu5Ac)2 (Cer)1)
